Target: ESRP1
Organism: Homo sapiens
Identifier: Q6NXG1
Protein name: Epithelial splicing regulatory protein 1

Regulation collected from pathway and interaction resources:
ZEB1 (Zinc finger E-box-binding homeobox 1) represses transcription of ESRP1 [ExTRI, NTNU.Curated; PMID 24216980]
Binding partners, no direction known: ATXN1 [HuRI, IntAct; PMID 25416956, 32296183, 32814053]; RBPMS2 [HINT, HuRI, IntAct; PMID 33961781, 32296183]

Intercellular roles and location: intracellular